Dr1 (MGI:MGI:1100515)
GO-CAM causal activity model. Organism: Mus musculus.

Annotated activities:
- Dr1 has protein binding; input Wdr5 [physical interaction: PMID 19103755]
- Dr1 has protein binding; input Kat2a [physical interaction: PMID 19103755]
Other statements:
- Dr1 (located in nucleus) [direct assay: PMID 19103755]
- Dr1 (part of ATAC complex) [direct assay: PMID 20508642]